MNXR164824: reaction in the MetaNetX namespace

Reaction: 4 malonyl-CoA (MNXM1106093) + 7 H(+) (MNXM1) + 3 NADPH (MNXM738702) + (2E)-4-guanidino-2-methyl-but-2-enoyl-[CyrB PKS] (MNXM743901) = 4 CO2 (MNXM13) + 3 NADP(+) (MNXM5) + 4 CoA (MNXM727276) + (4E,6E,9S,10E)-12-guanidino-9-hydroxy-10-methyl-3-oxododeca-4,6,10-trienoyl-[CyrF PKS] (MNXM743854) + 2 H2O (WATER)
Mass and charge balanced.
Compounds:
- malonyl-CoA (MNXM1106093; chebi:57384), C24H33N7O19P3S, charge -5, SMILES CC(C)(COP(=O)([O-])OP(=O)([O-])OC[C@H]1O[C@@H](N2C=NC3=C2N=CN=C3N)[C@H](O)[C@@H]1OP(=O)([O-])[O-])[C@@H](O)C(=O)NCCC(=O)NCCSC(=O)CC(=O)[O-]
- H(+) (MNXM1; mnx:PROTON), H, charge 1, SMILES [H+]
- NADPH (MNXM738702; chebi:57783), C21H26N7O17P3, charge -4, SMILES NC(=O)C1=CN([C@@H]2O[C@H](COP(=O)([O-])OP(=O)([O-])OC[C@H]3O[C@@H](N4C=NC5=C4N=CN=C5N)[C@H](OP(=O)([O-])[O-])[C@@H]3O)[C@@H](O)[C@H]2O)C=CC1
- (2E)-4-guanidino-2-methyl-but-2-enoyl-[CyrB PKS] (MNXM743901; metacycM:Guanidino-2-methyl-but-2-enoyl-CyrB), C20H35N6O9PS*2, charge 0, SMILES [*]N[C@@H](COP(=O)([O-])OCC(C)(C)[C@@H](O)C(=O)NCCC(=O)NCCSC(=O)/C(C)=C/CNC(N)=[NH2+])C([*])=O
- CO2 (MNXM13; chebi:16526), CO2, charge 0, SMILES O=C=O
- NADP(+) (MNXM5; chebi:58349), C21H25N7O17P3, charge -3, SMILES NC(=O)C1=CC=C[N+]([C@@H]2O[C@H](COP(=O)([O-])OP(=O)([O-])OC[C@H]3O[C@@H](N4C=NC5=C4N=CN=C5N)[C@H](OP(=O)([O-])[O-])[C@@H]3O)[C@@H](O)[C@H]2O)=C1
- CoA (MNXM727276; chebi:57287), C21H32N7O16P3S, charge -4, SMILES CC(C)(COP(=O)([O-])OP(=O)([O-])OC[C@H]1O[C@@H](N2C=NC3=C2N=CN=C3N)[C@H](O)[C@@H]1OP(=O)([O-])[O-])[C@@H](O)C(=O)NCCC(=O)NCCS
- (4E,6E,9S,10E)-12-guanidino-9-hydroxy-10-methyl-3-oxododeca-4,6,10-trienoyl-[CyrF PKS] (MNXM743854; metacycM:Cylidrospermopsin-Intermediate-ACP), C28H45N6O11PS*2, charge 0, SMILES [*]N[C@@H](COP(=O)([O-])OCC(C)(C)[C@@H](O)C(=O)NCCC(=O)NCCSC(=O)CC(=O)/C=C/C=C/C[C@H](O)/C(C)=C/CNC(N)=[NH2+])C([*])=O
- H2O (WATER; mnx:WATER), H2O, charge 0, SMILES [H]O[H]
EC numbers: 2.3.1

The same reaction in each source database:
- MetaCyc RXN-20453: (2E)-4-guanidino-2-methyl-but-2-enoyl-[CyrB PKS] + 4 malonyl-CoA + 3 NADPH + 7 H+ => (4E,6E,9S,10E)-12-guanidino-9-hydroxy-10-methyl-3-oxododeca-4,6,10-trienoyl-[CyrF PKS] + 4 CO2 + 4 coenzyme A + 2 H2O + 3 NADP+
